Left side:
- NAD(+) [NAD(1−)] (inside): CHEBI:57540; formula C21H26N7O14P2, charge -1; SMILES NC(=O)c1ccc[n+]([C@@H]2O[C@H](COP(=O)([O-])OP(=O)([O-])OC[C@H]3O[C@@H](n4cnc5c(N)ncnc54)[C@H](O)[C@@H]3O)[C@@H](O)[C@H]2O)c1
Right side:
- NAD(+) [NAD(1−)] (outside): CHEBI:57540; formula C21H26N7O14P2, charge -1; SMILES NC(=O)c1ccc[n+]([C@@H]2O[C@H](COP(=O)([O-])OP(=O)([O-])OC[C@H]3O[C@@H](n4cnc5c(N)ncnc54)[C@H](O)[C@@H]3O)[C@@H](O)[C@H]2O)c1
Reaction SMILES (left to right): NC(=O)C1=CC=C[N+]([C@@H]2O[C@H](COP(=O)([O-])OP(=O)([O-])OC[C@H]3O[C@@H](N4C=NC5=C4N=CN=C5N)[C@H](O)[C@@H]3O)[C@@H](O)[C@H]2O)=C1>>NC(=O)C1=CC=C[N+]([C@@H]2O[C@H](COP(=O)([O-])OP(=O)([O-])OC[C@H]3O[C@@H](N4C=NC5=C4N=CN=C5N)[C@H](O)[C@@H]3O)[C@@H](O)[C@H]2O)=C1
Status: approved, transport across a membrane, chemically balanced.

Enzymes curated in Swiss-Prot (7 proteins, 3 organisms):
- Homo sapiens (Human): SLC25A52, Mitochondrial nicotinamide adenine dinucleotide transporter SLC25A52 (Q3SY17; curator inference; PMID:32906142); SLC25A47, Solute carrier family 25 member 47 (Q6Q0C1; experimental; PMID:36804859); SLC25A51, Mitochondrial nicotinamide adenine dinucleotide transporter SLC25A51 (Q9H1U9; curator inference; PMID:32906142, PMID:33087354, PMID:33262325)
- Mus musculus (Mouse): Slc25a51, Mitochondrial nicotinamide adenine dinucleotide transporter SLC25A51 (Q5HZI9; by similarity); Slc25a47, Solute carrier family 25 member 47 (Q6IS41; experimental; PMID:36804859)
- Rattus norvegicus (Rat): Slc25a51, Mitochondrial nicotinamide adenine dinucleotide transporter SLC25A51 (Q52KK3; by similarity); Slc25a47, Solute carrier family 25 member 47 (Q6J329; by similarity)

Literature: PMID:16291748, PMID:19745225, PMID:32906142

These participants make up RHEA:65408: NAD(+)(in) = NAD(+)(out)
Cross-references: Reactome R-HSA-9938195.2; MetaCyc RXN-5802
